Glycolysis in Shewanella oneidensis (strain ATCC 700550 / JCM 31522 / CIP 106686 / LMG 19005 / NCIMB 14063 / MR-1)

Class: Carbohydrate degradation

Sub-pathway: D-glyceraldehyde 3-phosphate and glycerone phosphate from D-glucose
Step 2 of 4: Glucose-6-phosphate isomerase, gene pgi (SO_3547), UniProt Q8EBH1, EC 5.3.1.9
  alpha-D-glucose 6-phosphate = beta-D-fructose 6-phosphate [RHEA:11816]
  Location: Cytoplasm
  Function: Catalyzes the reversible isomerization of glucose-6-phosphate to fructose-6-phosphate.
  Evidence for the pathway: by sequence model

Sub-pathway: D-glyceraldehyde 3-phosphate from glycerone phosphate
Step 1 of 1: Triosephosphate isomerase, gene tpiA (SO_1200), UniProt Q8EHL9, EC 5.3.1.1
  D-glyceraldehyde 3-phosphate = dihydroxyacetone phosphate [RHEA:18585]
  Location: Cytoplasm
  Evidence for the pathway: by sequence model

Sub-pathway: pyruvate from D-glyceraldehyde 3-phosphate
Step 2 of 5: Phosphoglycerate kinase, gene pgk (SO_0932), UniProt Q8EIB1, EC 2.7.2.3
  (2R)-3-phosphoglycerate + ATP = (2R)-3-phospho-glyceroyl phosphate + ADP [RHEA:14801]
  Location: Cytoplasm
  Evidence for the pathway: by sequence model
Step 3 of 5: 2,3-bisphosphoglycerate-independent phosphoglycerate mutase, gene gpmI (SO_0049), UniProt P59175, EC 5.4.2.12
  (2R)-2-phosphoglycerate = (2R)-3-phosphoglycerate [RHEA:15901]
  Cofactors: Mn(2+)
  Function: Catalyzes the interconversion of 2-phosphoglycerate and 3-phosphoglycerate.
  Evidence for the pathway: by sequence model
Step 4 of 5: Enolase, gene eno (SO_3440), UniProt Q8EBR0, EC 4.2.1.11
  (2R)-2-phosphoglycerate = phosphoenolpyruvate + H2O [RHEA:10164]
  Cofactors: Mg(2+)
  Location: Cytoplasm. Secreted. Cell surface
  Evidence for the pathway: by sequence model
